Compound: 3'-Phosphooligonucleotide
KEGG compound C00172

Properties:
Formula: C10H19O16P3R2(C5H8O6PR)n

Cross-references:
PubChem: 3472
